Curated chemical-gene interactions, Comparative Toxicogenomics Database (part 12 of 15)
Organism: Homo sapiens

- [the compound results in increased abundance of [Particulate Matter co-treated with Polycyclic Aromatic Hydrocarbons]] which results in increased expression of RPL10P9 mRNA (PMID 29432896)
- [[the compound co-treated with isobutyl alcohol] results in increased abundance of [Particulate Matter co-treated with Polycyclic Aromatic Hydrocarbons]] which results in decreased expression of RPL12P32 mRNA (PMID 29432896)
- [[the compound co-treated with Ethanol] results in increased abundance of [Particulate Matter co-treated with Polycyclic Aromatic Hydrocarbons]] which results in increased expression of RPL13 mRNA (PMID 29432896)
- [[the compound co-treated with 1-Butanol] results in increased abundance of [Particulate Matter co-treated with Polycyclic Aromatic Hydrocarbons]] which results in decreased expression of RPL15P17 mRNA (PMID 29432896)
- [the compound results in increased abundance of [Particulate Matter co-treated with Polycyclic Aromatic Hydrocarbons]] which results in decreased expression of RPL15P17 mRNA (PMID 29432896)
- [the compound results in increased abundance of [Particulate Matter co-treated with Polycyclic Aromatic Hydrocarbons]] which results in decreased expression of RPL15P20 mRNA (PMID 29432896)
- [the compound results in increased abundance of [Particulate Matter co-treated with Polycyclic Aromatic Hydrocarbons]] which results in decreased expression of RPL17P33 mRNA (PMID 29432896)
- [[the compound co-treated with Ethanol] results in increased abundance of [Particulate Matter co-treated with Polycyclic Aromatic Hydrocarbons]] which results in decreased expression of RPL17P7 mRNA (PMID 29432896)
- [[the compound co-treated with 1-Butanol] results in increased abundance of [Particulate Matter co-treated with Polycyclic Aromatic Hydrocarbons]] which results in increased expression of RPL19P9 mRNA (PMID 29432896)
- [[the compound co-treated with isobutyl alcohol] results in increased abundance of [Particulate Matter co-treated with Polycyclic Aromatic Hydrocarbons]] which results in increased expression of RPL21P119 mRNA (PMID 29432896)
- [[the compound co-treated with isobutyl alcohol] results in increased abundance of [Particulate Matter co-treated with Polycyclic Aromatic Hydrocarbons]] which results in increased expression of RPL21P16 mRNA (PMID 29432896)
- [[the compound co-treated with Ethanol] results in increased abundance of [Particulate Matter co-treated with Polycyclic Aromatic Hydrocarbons]] which results in increased expression of RPL21P28 mRNA (PMID 29432896)
- [[the compound co-treated with isobutyl alcohol] results in increased abundance of [Particulate Matter co-treated with Polycyclic Aromatic Hydrocarbons]] which results in increased expression of RPL21P28 mRNA (PMID 29432896)
- [[the compound co-treated with 1-Butanol] results in increased abundance of [Particulate Matter co-treated with Polycyclic Aromatic Hydrocarbons]] which results in decreased expression of RPL23P6 mRNA (PMID 29432896)
- [the compound results in increased abundance of [Particulate Matter co-treated with Polycyclic Aromatic Hydrocarbons]] which results in decreased expression of RPL23P6 mRNA (PMID 29432896)
- [[the compound co-treated with 1-Butanol] results in increased abundance of [Particulate Matter co-treated with Polycyclic Aromatic Hydrocarbons]] which results in increased expression of RPL26 mRNA (PMID 29432896)
- [[the compound co-treated with isobutyl alcohol] results in increased abundance of [Particulate Matter co-treated with Polycyclic Aromatic Hydrocarbons]] which results in decreased expression of RPL27 mRNA (PMID 29432896)
- [[the compound co-treated with Ethanol] results in increased abundance of [Particulate Matter co-treated with Polycyclic Aromatic Hydrocarbons]] which results in increased expression of RPL29P11 mRNA (PMID 29432896)
- [[the compound co-treated with isobutyl alcohol] results in increased abundance of [Particulate Matter co-treated with Polycyclic Aromatic Hydrocarbons]] which results in increased expression of RPL29P11 mRNA (PMID 29432896)
- [the compound results in increased abundance of [Particulate Matter co-treated with Polycyclic Aromatic Hydrocarbons]] which results in increased expression of RPL29P11 mRNA (PMID 29432896)
- [[the compound co-treated with Ethanol] results in increased abundance of [Particulate Matter co-treated with Polycyclic Aromatic Hydrocarbons]] which results in decreased expression of RPL34 mRNA (PMID 29432896)
- [[the compound co-treated with isobutyl alcohol] results in increased abundance of [Particulate Matter co-treated with Polycyclic Aromatic Hydrocarbons]] which results in decreased expression of RPL34 mRNA (PMID 29432896)
- [the compound results in increased abundance of [Particulate Matter co-treated with Polycyclic Aromatic Hydrocarbons]] which results in decreased expression of RPL34 mRNA (PMID 29432896)
- [[the compound co-treated with Ethanol] results in increased abundance of [Particulate Matter co-treated with Polycyclic Aromatic Hydrocarbons]] which results in increased expression of RPL36AP37 mRNA (PMID 29432896)
- [[the compound co-treated with isobutyl alcohol] results in increased abundance of [Particulate Matter co-treated with Polycyclic Aromatic Hydrocarbons]] which results in increased expression of RPL36AP37 mRNA (PMID 29432896)
- [[the compound co-treated with Ethanol] results in increased abundance of [Particulate Matter co-treated with Polycyclic Aromatic Hydrocarbons]] which results in increased expression of RPL4P5 mRNA (PMID 29432896)
- [[the compound co-treated with Ethanol] results in increased abundance of [Particulate Matter co-treated with Polycyclic Aromatic Hydrocarbons]] which results in increased expression of RPL6P27 mRNA (PMID 29432896)
- [[the compound co-treated with isobutyl alcohol] results in increased abundance of [Particulate Matter co-treated with Polycyclic Aromatic Hydrocarbons]] which results in increased expression of RPL6P27 mRNA (PMID 29432896)
- [[the compound co-treated with 1-Butanol] results in increased abundance of [Particulate Matter co-treated with Polycyclic Aromatic Hydrocarbons]] which results in decreased expression of RPL7L1 mRNA (PMID 29432896)
- [[the compound co-treated with isobutyl alcohol] results in increased abundance of [Particulate Matter co-treated with Polycyclic Aromatic Hydrocarbons]] which results in decreased expression of RPL7P22 mRNA (PMID 29432896)
- [the compound results in increased abundance of [Particulate Matter co-treated with Polycyclic Aromatic Hydrocarbons]] which results in increased expression of RPL7P22 mRNA (PMID 29432896)
- [[the compound co-treated with 1-Butanol] results in increased abundance of [Particulate Matter co-treated with Polycyclic Aromatic Hydrocarbons]] which results in decreased expression of RPL7P59 mRNA (PMID 29432896)
- [the compound results in increased abundance of [Particulate Matter co-treated with Polycyclic Aromatic Hydrocarbons]] which results in decreased expression of RPL7P59 mRNA (PMID 29432896)
- [[the compound co-treated with 1-Butanol] results in increased abundance of [Particulate Matter co-treated with Polycyclic Aromatic Hydrocarbons]] which results in decreased expression of RPLP0P10 mRNA (PMID 29432896)
- [[the compound co-treated with 1-Butanol] results in increased abundance of [Particulate Matter co-treated with Polycyclic Aromatic Hydrocarbons]] which results in decreased expression of RPLP0P5 mRNA (PMID 29432896)
- [[the compound co-treated with isobutyl alcohol] results in increased abundance of [Particulate Matter co-treated with Polycyclic Aromatic Hydrocarbons]] which results in decreased expression of RPP25L mRNA (PMID 29432896)
- [[the compound co-treated with 1-Butanol] results in increased abundance of [Particulate Matter co-treated with Polycyclic Aromatic Hydrocarbons]] which results in increased expression of RPS12P22 mRNA (PMID 29432896)
- [[the compound co-treated with 1-Butanol] results in increased abundance of [Particulate Matter co-treated with Polycyclic Aromatic Hydrocarbons]] which results in decreased expression of RPS17P16 mRNA (PMID 29432896)
- [[the compound co-treated with isobutyl alcohol] results in increased abundance of [Particulate Matter co-treated with Polycyclic Aromatic Hydrocarbons]] which results in decreased expression of RPS26P15 mRNA (PMID 29432896)
- [[the compound co-treated with isobutyl alcohol] results in increased abundance of [Particulate Matter co-treated with Polycyclic Aromatic Hydrocarbons]] which results in decreased expression of RPS26P2 mRNA (PMID 29432896)
- [[the compound co-treated with Ethanol] results in increased abundance of [Particulate Matter co-treated with Polycyclic Aromatic Hydrocarbons]] which results in decreased expression of RPS27 mRNA (PMID 29432896)
- [[the compound co-treated with 1-Butanol] results in increased abundance of [Particulate Matter co-treated with Polycyclic Aromatic Hydrocarbons]] which results in decreased expression of RPS29P9 mRNA (PMID 29432896)
- [the compound results in increased abundance of [Particulate Matter co-treated with Polycyclic Aromatic Hydrocarbons]] which results in decreased expression of RPS29P9 mRNA (PMID 29432896)
- [[the compound co-treated with 1-Butanol] results in increased abundance of [Particulate Matter co-treated with Polycyclic Aromatic Hydrocarbons]] which results in decreased expression of RPS2P20 mRNA (PMID 29432896)
- [[the compound co-treated with 1-Butanol] results in increased abundance of [Particulate Matter co-treated with Polycyclic Aromatic Hydrocarbons]] which results in decreased expression of RPS3AP25 mRNA (PMID 29432896)
- [[the compound co-treated with Ethanol] results in increased abundance of [Particulate Matter co-treated with Polycyclic Aromatic Hydrocarbons]] which results in decreased expression of RPS3AP47 mRNA (PMID 29432896)
- [[the compound co-treated with 1-Butanol] results in increased abundance of [Particulate Matter co-treated with Polycyclic Aromatic Hydrocarbons]] which results in increased expression of RPS6KB2 mRNA (PMID 29432896)
- [[the compound co-treated with isobutyl alcohol] results in increased abundance of [Particulate Matter co-treated with Polycyclic Aromatic Hydrocarbons]] which results in decreased expression of RPUSD2 mRNA (PMID 29432896)
- [[the compound co-treated with 1-Butanol] results in increased abundance of [Particulate Matter co-treated with Polycyclic Aromatic Hydrocarbons]] which results in decreased expression of RRAGD mRNA (PMID 29432896)
- [[the compound co-treated with Ethanol] results in increased abundance of [Particulate Matter co-treated with Polycyclic Aromatic Hydrocarbons]] which results in decreased expression of RRAGD mRNA (PMID 29432896)
- [[the compound co-treated with isobutyl alcohol] results in increased abundance of [Particulate Matter co-treated with Polycyclic Aromatic Hydrocarbons]] which results in decreased expression of RRAGD mRNA (PMID 29432896)
- [the compound results in increased abundance of [Particulate Matter co-treated with Polycyclic Aromatic Hydrocarbons]] which results in decreased expression of RRAGD mRNA (PMID 29432896)
- [[the compound co-treated with Ethanol] results in increased abundance of [Particulate Matter co-treated with Polycyclic Aromatic Hydrocarbons]] which results in decreased expression of RRP15 mRNA (PMID 29432896)
- [[the compound co-treated with Ethanol] results in increased abundance of [Particulate Matter co-treated with Polycyclic Aromatic Hydrocarbons]] which results in decreased expression of RXYLT1 mRNA (PMID 29432896)
- [[the compound co-treated with Ethanol] results in increased abundance of [Particulate Matter co-treated with Polycyclic Aromatic Hydrocarbons]] which results in decreased expression of RYK mRNA (PMID 29432896)
- [[the compound co-treated with isobutyl alcohol] results in increased abundance of [Particulate Matter co-treated with Polycyclic Aromatic Hydrocarbons]] which results in decreased expression of S100A10 mRNA (PMID 29432896)
- [[the compound co-treated with Ethanol] results in increased abundance of [Particulate Matter co-treated with Polycyclic Aromatic Hydrocarbons]] which results in increased expression of S100A14 mRNA (PMID 29432896)
- [[the compound co-treated with isobutyl alcohol] results in increased abundance of [Particulate Matter co-treated with Polycyclic Aromatic Hydrocarbons]] which results in increased expression of S100A14 mRNA (PMID 29432896)
- [[the compound co-treated with 1-Butanol] results in increased abundance of [Particulate Matter co-treated with Polycyclic Aromatic Hydrocarbons]] which results in increased expression of S100A8 mRNA (PMID 29432896)
- [[the compound co-treated with Ethanol] results in increased abundance of [Particulate Matter co-treated with Polycyclic Aromatic Hydrocarbons]] which results in increased expression of S100A8 mRNA (PMID 29432896)
- [[the compound co-treated with isobutyl alcohol] results in increased abundance of [Particulate Matter co-treated with Polycyclic Aromatic Hydrocarbons]] which results in increased expression of S100A8 mRNA (PMID 29432896)
- [the compound results in increased abundance of [Particulate Matter co-treated with Polycyclic Aromatic Hydrocarbons]] which results in increased expression of S100A8 mRNA (PMID 29432896)
- [[the compound co-treated with 1-Butanol] results in increased abundance of [Particulate Matter co-treated with Polycyclic Aromatic Hydrocarbons]] which results in increased expression of S100A9 mRNA (PMID 29432896)
- [[the compound co-treated with Ethanol] results in increased abundance of [Particulate Matter co-treated with Polycyclic Aromatic Hydrocarbons]] which results in increased expression of S100A9 mRNA (PMID 29432896)
- [[the compound co-treated with isobutyl alcohol] results in increased abundance of [Particulate Matter co-treated with Polycyclic Aromatic Hydrocarbons]] which results in increased expression of S100A9 mRNA (PMID 29432896)
- [the compound results in increased abundance of [Particulate Matter co-treated with Polycyclic Aromatic Hydrocarbons]] which results in increased expression of S100A9 mRNA (PMID 29432896)
- [[the compound co-treated with Ethanol] results in increased abundance of [Particulate Matter co-treated with Polycyclic Aromatic Hydrocarbons]] which results in increased expression of SAC3D1 mRNA (PMID 29432896)
- [[the compound co-treated with Ethanol] results in increased abundance of [Particulate Matter co-treated with Polycyclic Aromatic Hydrocarbons]] which results in decreased expression of SAR1B mRNA (PMID 29432896)
- [the compound results in increased abundance of [Particulate Matter co-treated with Polycyclic Aromatic Hydrocarbons]] which results in increased expression of SARS1 mRNA (PMID 29432896)
- [[the compound co-treated with 1-Butanol] results in increased abundance of [Particulate Matter co-treated with Polycyclic Aromatic Hydrocarbons]] which results in decreased expression of SC5D mRNA (PMID 29432896)
- [[the compound co-treated with isobutyl alcohol] results in increased abundance of [Particulate Matter co-treated with Polycyclic Aromatic Hydrocarbons]] which results in decreased expression of SC5D mRNA (PMID 29432896)
- [[the compound co-treated with 1-Butanol] results in increased abundance of [Particulate Matter co-treated with Polycyclic Aromatic Hydrocarbons]] which results in decreased expression of SCARA3 mRNA (PMID 29432896)
- [[the compound co-treated with isobutyl alcohol] results in increased abundance of [Particulate Matter co-treated with Polycyclic Aromatic Hydrocarbons]] which results in increased expression of SCARA3 mRNA (PMID 29432896)
- [the compound results in increased abundance of [Particulate Matter co-treated with Polycyclic Aromatic Hydrocarbons]] which results in increased expression of SCARA3 mRNA (PMID 29432896)
- [[the compound co-treated with isobutyl alcohol] results in increased abundance of [Particulate Matter co-treated with Polycyclic Aromatic Hydrocarbons]] which results in decreased expression of SCD mRNA (PMID 29432896)
- [[the compound co-treated with Ethanol] results in increased abundance of [Particulate Matter co-treated with Polycyclic Aromatic Hydrocarbons]] which results in increased expression of SCNM1 mRNA (PMID 29432896)
- [[the compound co-treated with 1-Butanol] results in increased abundance of [Particulate Matter co-treated with Polycyclic Aromatic Hydrocarbons]] which results in increased expression of SCYL1 mRNA (PMID 29432896)
- [[the compound co-treated with 1-Butanol] results in increased abundance of [Particulate Matter co-treated with Polycyclic Aromatic Hydrocarbons]] which results in increased expression of SDCBP2 mRNA (PMID 29432896)
- [[the compound co-treated with Ethanol] results in increased abundance of [Particulate Matter co-treated with Polycyclic Aromatic Hydrocarbons]] which affects the expression of SDCBP2 mRNA (PMID 29432896)
- [the compound results in increased abundance of [Particulate Matter co-treated with Polycyclic Aromatic Hydrocarbons]] which results in increased expression of SDCBP2 mRNA (PMID 29432896)
- [[the compound co-treated with isobutyl alcohol] results in increased abundance of [Particulate Matter co-treated with Polycyclic Aromatic Hydrocarbons]] which results in decreased expression of SDHAF2 mRNA (PMID 29432896)
- [[the compound co-treated with 1-Butanol] results in increased abundance of [Particulate Matter co-treated with Polycyclic Aromatic Hydrocarbons]] which results in decreased expression of SDHAF3 mRNA (PMID 29432896)
- [[the compound co-treated with 1-Butanol] results in increased abundance of [Particulate Matter co-treated with Polycyclic Aromatic Hydrocarbons]] which results in decreased expression of SDHAP1 mRNA (PMID 29432896)
- [[the compound co-treated with isobutyl alcohol] results in increased abundance of [Particulate Matter co-treated with Polycyclic Aromatic Hydrocarbons]] which results in decreased expression of SDHAP2 mRNA (PMID 29432896)
- [[the compound co-treated with isobutyl alcohol] results in increased abundance of [Particulate Matter co-treated with Polycyclic Aromatic Hydrocarbons]] which results in decreased expression of SDHB mRNA (PMID 29432896)
- [[the compound co-treated with 1-Butanol] results in increased abundance of [Particulate Matter co-treated with Polycyclic Aromatic Hydrocarbons]] which results in decreased expression of SDHDP2 mRNA (PMID 29432896)
- [the compound results in increased abundance of [Particulate Matter co-treated with Polycyclic Aromatic Hydrocarbons]] which results in decreased expression of SDHDP2 mRNA (PMID 29432896)
- [[the compound co-treated with isobutyl alcohol] results in increased abundance of [Particulate Matter co-treated with Polycyclic Aromatic Hydrocarbons]] which results in decreased expression of SEC13 mRNA (PMID 29432896)
- [[the compound co-treated with Ethanol] results in increased abundance of [Particulate Matter co-treated with Polycyclic Aromatic Hydrocarbons]] which results in decreased expression of SEC61G mRNA (PMID 29432896)
- [[the compound co-treated with isobutyl alcohol] results in increased abundance of [Particulate Matter co-treated with Polycyclic Aromatic Hydrocarbons]] which results in decreased expression of SEC61G mRNA (PMID 29432896)
- [[the compound co-treated with isobutyl alcohol] results in increased abundance of [Particulate Matter co-treated with Polycyclic Aromatic Hydrocarbons]] which results in decreased expression of SELS mRNA (PMID 29432896)
- [[the compound co-treated with isobutyl alcohol] results in increased abundance of [Particulate Matter co-treated with Polycyclic Aromatic Hydrocarbons]] which results in decreased expression of SEM1 mRNA (PMID 29432896)
- [the compound results in increased abundance of [Particulate Matter co-treated with Polycyclic Aromatic Hydrocarbons]] which results in increased expression of SEMA3E mRNA (PMID 29432896)
- [[the compound co-treated with 1-Butanol] results in increased abundance of [Particulate Matter co-treated with Polycyclic Aromatic Hydrocarbons]] which results in increased expression of SEMA4B mRNA (PMID 29432896)
- [[the compound co-treated with 1-Butanol] results in increased abundance of [Particulate Matter co-treated with Polycyclic Aromatic Hydrocarbons]] which results in increased expression of SEPN1 mRNA (PMID 29432896)
- [[the compound co-treated with isobutyl alcohol] results in increased abundance of [Particulate Matter co-treated with Polycyclic Aromatic Hydrocarbons]] which results in increased expression of SEPN1 mRNA (PMID 29432896)
- [the compound results in increased abundance of [Particulate Matter co-treated with Polycyclic Aromatic Hydrocarbons]] which results in increased expression of SEPN1 mRNA (PMID 29432896)
- [[the compound co-treated with 1-Butanol] results in increased abundance of [Particulate Matter co-treated with Polycyclic Aromatic Hydrocarbons]] which results in increased expression of SERINC2 mRNA (PMID 29432896)
- [[the compound co-treated with Ethanol] results in increased abundance of [Particulate Matter co-treated with Polycyclic Aromatic Hydrocarbons]] which results in increased expression of SERINC2 mRNA (PMID 29432896)
- [[the compound co-treated with 1-Butanol] results in increased abundance of [Particulate Matter co-treated with Polycyclic Aromatic Hydrocarbons]] which results in increased expression of SERPINA3 mRNA (PMID 29432896)
- [[the compound co-treated with Ethanol] results in increased abundance of [Particulate Matter co-treated with Polycyclic Aromatic Hydrocarbons]] which results in increased expression of SERPINA3 mRNA (PMID 29432896)
- [the compound results in increased abundance of [Particulate Matter co-treated with Polycyclic Aromatic Hydrocarbons]] which results in increased expression of SERPINA3 mRNA (PMID 29432896)
- [[the compound co-treated with 1-Butanol] results in increased abundance of [Particulate Matter co-treated with Polycyclic Aromatic Hydrocarbons]] which results in increased expression of SERPINB1 mRNA (PMID 29432896)
- [[the compound co-treated with isobutyl alcohol] results in increased abundance of [Particulate Matter co-treated with Polycyclic Aromatic Hydrocarbons]] which results in increased expression of SERPINB1 mRNA (PMID 29432896)
- [[the compound co-treated with 1-Butanol] results in increased abundance of [Particulate Matter co-treated with Polycyclic Aromatic Hydrocarbons]] which results in increased expression of SERPINB2 mRNA (PMID 29432896)
- [[the compound co-treated with Ethanol] results in increased abundance of [Particulate Matter co-treated with Polycyclic Aromatic Hydrocarbons]] which results in increased expression of SERPINB2 mRNA (PMID 29432896)
- [[the compound co-treated with isobutyl alcohol] results in increased abundance of [Particulate Matter co-treated with Polycyclic Aromatic Hydrocarbons]] which results in increased expression of SERPINB2 mRNA (PMID 29432896)
- [the compound results in increased abundance of [Particulate Matter co-treated with Polycyclic Aromatic Hydrocarbons]] which results in increased expression of SERPINB2 mRNA (PMID 29432896)
- [[the compound co-treated with Ethanol] results in increased abundance of [Particulate Matter co-treated with Polycyclic Aromatic Hydrocarbons]] which results in increased expression of SERPINB3 mRNA (PMID 29432896)
- [[the compound co-treated with 1-Butanol] results in increased abundance of [Particulate Matter co-treated with Polycyclic Aromatic Hydrocarbons]] which results in increased expression of SERPINB5 mRNA (PMID 29432896)
- [the compound results in increased abundance of [Particulate Matter co-treated with Polycyclic Aromatic Hydrocarbons]] which results in increased expression of SERPINB5 mRNA (PMID 29432896)
- [[the compound co-treated with 1-Butanol] results in increased abundance of [Particulate Matter co-treated with Polycyclic Aromatic Hydrocarbons]] which results in increased expression of SERPINE1 mRNA (PMID 29432896)
- [[the compound co-treated with isobutyl alcohol] results in increased abundance of [Particulate Matter co-treated with Polycyclic Aromatic Hydrocarbons]] which results in increased expression of SERPINE1 mRNA (PMID 29432896)
- [[the compound co-treated with 1-Butanol] results in increased abundance of [Particulate Matter co-treated with Polycyclic Aromatic Hydrocarbons]] which results in increased expression of SERPINE2 mRNA (PMID 29432896)
- [[the compound co-treated with 1-Butanol] results in increased abundance of [Particulate Matter co-treated with Polycyclic Aromatic Hydrocarbons]] which results in increased expression of SFN mRNA (PMID 29432896)
- [[the compound co-treated with Ethanol] results in increased abundance of [Particulate Matter co-treated with Polycyclic Aromatic Hydrocarbons]] which results in increased expression of SFN mRNA (PMID 29432896)
- [[the compound co-treated with isobutyl alcohol] results in increased abundance of [Particulate Matter co-treated with Polycyclic Aromatic Hydrocarbons]] which results in increased expression of SFN mRNA (PMID 29432896)
- [[the compound co-treated with 1-Butanol] results in increased abundance of [Particulate Matter co-treated with Polycyclic Aromatic Hydrocarbons]] which results in decreased expression of SFTA1P mRNA (PMID 29432896)
- [[the compound co-treated with Ethanol] results in increased abundance of [Particulate Matter co-treated with Polycyclic Aromatic Hydrocarbons]] which results in decreased expression of SFTA1P mRNA (PMID 29432896)
- [[the compound co-treated with isobutyl alcohol] results in increased abundance of [Particulate Matter co-treated with Polycyclic Aromatic Hydrocarbons]] which results in decreased expression of SFTA1P mRNA (PMID 29432896)
- [the compound results in increased abundance of [Particulate Matter co-treated with Polycyclic Aromatic Hydrocarbons]] which results in decreased expression of SFTA1P mRNA (PMID 29432896)
- [[the compound co-treated with isobutyl alcohol] results in increased abundance of [Particulate Matter co-treated with Polycyclic Aromatic Hydrocarbons]] which results in decreased expression of SFXN4 mRNA (PMID 29432896)
- [[the compound co-treated with Ethanol] results in increased abundance of [Particulate Matter co-treated with Polycyclic Aromatic Hydrocarbons]] which results in decreased expression of SGK1 mRNA (PMID 29432896)
- [[the compound co-treated with 1-Butanol] results in increased abundance of [Particulate Matter co-treated with Polycyclic Aromatic Hydrocarbons]] which results in decreased expression of SGPP2 mRNA (PMID 29432896)
- [[the compound co-treated with isobutyl alcohol] results in increased abundance of [Particulate Matter co-treated with Polycyclic Aromatic Hydrocarbons]] which results in decreased expression of SGPP2 mRNA (PMID 29432896)
- [[the compound co-treated with 1-Butanol] results in increased abundance of [Particulate Matter co-treated with Polycyclic Aromatic Hydrocarbons]] which results in increased expression of SGSH mRNA (PMID 29432896)
- [[the compound co-treated with Ethanol] results in increased abundance of [Particulate Matter co-treated with Polycyclic Aromatic Hydrocarbons]] which results in increased expression of SGTA mRNA (PMID 29432896)
- [[the compound co-treated with 1-Butanol] results in increased abundance of [Particulate Matter co-treated with Polycyclic Aromatic Hydrocarbons]] which results in increased expression of SH2B3 mRNA (PMID 29432896)
- [[the compound co-treated with isobutyl alcohol] results in increased abundance of [Particulate Matter co-treated with Polycyclic Aromatic Hydrocarbons]] which results in increased expression of SH2B3 mRNA (PMID 29432896)
- [[the compound co-treated with 1-Butanol] results in increased abundance of [Particulate Matter co-treated with Polycyclic Aromatic Hydrocarbons]] which results in increased expression of SH3KBP1 mRNA (PMID 29432896)
- [[the compound co-treated with 1-Butanol] results in increased abundance of [Particulate Matter co-treated with Polycyclic Aromatic Hydrocarbons]] which results in increased expression of SH3PXD2A mRNA (PMID 29432896)
- [[the compound co-treated with Ethanol] results in increased abundance of [Particulate Matter co-treated with Polycyclic Aromatic Hydrocarbons]] which results in increased expression of SH3PXD2A mRNA (PMID 29432896)
- [the compound results in increased abundance of [Particulate Matter co-treated with Polycyclic Aromatic Hydrocarbons]] which results in increased expression of SH3PXD2A mRNA (PMID 29432896)
- [[the compound co-treated with 1-Butanol] results in increased abundance of [Particulate Matter co-treated with Polycyclic Aromatic Hydrocarbons]] which results in increased expression of SH3TC1 mRNA (PMID 29432896)

Compound: Gasoline (MeSH D005742)
